# phosphoinositide-interacting protein
KEGG ortholog K28967
Symbol: PIRT

Genes in model organisms
* Homo sapiens (human): PIRT
* Rattus norvegicus (rat): Pirt
